Relations of Homo sapiens NMU in Comparative Toxicogenomics Database, through Pathway Commons
Pathway Commons computed the links between genes from records about chemicals. Many just mean that two genes share a chemical or a treatment in the cited papers.

NMU has its expression controlled by NOG [PMID 27188386]; TGFB1 [PMID 30165855]; TP73.
NMU has its state changed by AQP7 [PMID 11972053, 32406909]; AQP9 [PMID 11972053, 19341753, 32406909]; AS3MT [PMID 28537708, 32406909]; CTSL [PMID 23968587, 32406909]; GSTO1 [PMID 16930657, 32406909]; PNP [PMID 12928150, 19248796, 32406909]; SLCO1B1 [PMID 16479312, 32406909].
NMU is affected by 14-Deoxy-11,12-didehydroandrographolide [PMID 22101062]; 17beta-estradiol [PMID 19167446, 30165855]; 2,2',5,5'-tetrachlorobiphenyl [PMID 36804509]; Arsenic [PMID 32525701]; Copper [PMID 20971185]; Enterolactone [PMID 19167446]; Lactic Acid [PMID 30851411]; MeIQx [PMID 20816883]; N(alpha)-methyl-L-tryptophan [PMID 22595364, 31054353]; Resveratrol [PMID 17257620]; acrylamide [PMID 32763439]; aflatoxin B1 [PMID 20106945, 30157460]; all-trans-retinoic acid [PMID 21934132]; arsenite(3-) [PMID 23974009, 32406909]; atrazine [PMID 22378314]; benzo[a]pyrene [PMID 27901495]; butanal [PMID 26079696]; cadmium atom [PMID 24376830]; calcitriol [PMID 21592394]; copper(II) sulfate [PMID 19549813]; coumestrol [PMID 19167446]; cyclosporin A [PMID 20106945]; cytarabine [PMID 21198554]; dioxygen [PMID 26516004]; dorsomorphin [PMID 27188386].
NMU is affected by entinostat [PMID 27188386]; folic acid [PMID 21867686]; methylarsonous acid [PMID 23487506]; nickel sulfate [PMID 22714537]; ozone [PMID 23033980]; perfluorononanoic acid [PMID 32588087]; potassium chromate [PMID 22714537]; sarin [PMID 19522546]; silicon dioxide [PMID 25895662]; sirolimus [PMID 21245298]; sodium arsenite [PMID 29301061]; sodium dodecyl sulfate [PMID 31734321]; temozolomide [PMID 31758290]; testosterone [PMID 21592394]; trichostatin A [PMID 24935251, 27188386]; tunicamycin [PMID 22378314]; valproic acid [PMID 23179753, 24383497, 25979313, 26272509, 27188386, 28001369]; vorinostat [PMID 27188386].
NMU is in a complex with G3BP1.